cholesteryl sulfate
Mus musculus, Comparative Toxicogenomics Database, MeSH C007045

Interactions in context:
- SULT2B1 protein results in increased abundance of cholesteryl sulfate (PMID 27052460)
